MNXR197813: D-mannose aldose-ketose-isomerase

Reaction: D-fructose (MNXM1363862) = D-mannose (MNXM1364107)
Mass and charge balanced.
Compounds:
- D-fructose (MNXM1363862; chebi:37721), C6H12O6, charge 0, SMILES OC[C@H]1OC(O)(CO)[C@@H](O)[C@@H]1O
- D-mannose (MNXM1364107; chebi:4208), C6H12O6, charge 0, SMILES OC[C@H]1OC(O)[C@@H](O)[C@@H](O)[C@@H]1O
EC numbers: 5.3.1.7 (mannose isomerase)

The same reaction in each source database:
- KEGG R00877 (D-mannose aldose-ketose-isomerase): D-Mannose <=> D-Fructose
- Rhea 22604: D-mannose = D-fructose
- ModelSEED rxn00636 (D-mannose aldose-ketose-isomerase; D-Mannose ketol-isomerase; R00877): D-Mannose = D-Fructose
- ModelSEED rxn45757: D-Mannose = C10906
